superoxide radicals degradation
Source: HumanCyc, through Pathway Commons. Organism: Homo sapiens.
Pathway Commons derived these pairs by rule from the database's reactions. Any PMIDs belong to those reactions, and may not test the pair.

Binary relations derived from the pathway's reactions:
SOD1 catalyses a step that precedes the step catalysed by CAT [PMID 1332049, 1657986, 2853161, 3889846, 8769411, 10666617 and 6 more].
SOD2 catalyses a step that precedes the step catalysed by CAT [PMID 1657986, 3755525, 9376114, 10334867, 10666617, 12649272 and 1 more].
SOD3 catalyses a step that precedes the step catalysed by CAT [PMID 10666617, 12872997, 16087389].
hydrogen peroxide is consumed under control of CAT [PMID 1657986, 1999334, 3755525, 8769411, 10656833, 10666617 and 6 more].
superoxide is consumed under control of SOD1 [PMID 1332049, 1904126, 2853161, 3532102, 3889846, 5389100 and 6 more]; SOD2 [PMID 1668270, 2071038, 7021796, 8663465, 9369223, 9376114 and 12 more]; SOD3 [PMID 3476950, 6961438, 7172448, 9228011, 12126755, 16087389].
hydrogen peroxide is used to produce dioxygen, water [PMID 1657986, 1999334, 3755525, 9395452, 10656833, 12054464 and 2 more].
superoxide is used to produce hydrogen peroxide [PMID 166094, 199619, 210504, 1332049, 1668270, 1904126 and 25 more].
CAT controls production of dioxygen, water [PMID 1657986, 1999334, 3755525, 10656833, 10666617, 12054464 and 3 more].
SOD1 controls production of hydrogen peroxide [PMID 1332049, 1904126, 2853161, 3532102, 3889846, 5389100 and 7 more].
SOD2 controls production of hydrogen peroxide [PMID 1668270, 2071038, 7021796, 8663465, 9369223, 9376114 and 15 more].
SOD3 controls production of hydrogen peroxide [PMID 3476950, 6961438, 7172448, 9228011, 12126755, 16087389].

Genes (4): CAT, SOD1, SOD2, SOD3
Small molecules (4): dioxygen; hydrogen peroxide; superoxide; water